Transport, extracellular in Homo sapiens (part 4 of 20)
Subsystem of Recon3D flux-consistent model, a genome-scale metabolic model of Homo sapiens, version 3.01. It holds 2652 reactions and 291 genes.

- 2 Sodium [extracellular space] + Isochenodeoxycholic acid; 3beta,7alpha-Dihydroxy-5beta-cholanic acid [extracellular space] → 2 Sodium [cytosol] + Isochenodeoxycholic acid; 3beta,7alpha-Dihydroxy-5beta-cholanic acid [cytosol]. Isochenodeoxycholic acid transport via sodium cotransport, encoded by (SLC10A1) or (SLC10A2). PMID 25210150, 26579438. The Na+-taurocholic acid co-transporting polypeptide (NTCP; SLC10A1) is one of the main transporters on the sinusoidal membrane of the hepatocytes. The apical sodium dependent bile acid transporter (ASBT; SLC10A2) is the major transporter on the brush border membrane of  the ileal enterocyte. AH
- H2O [cytosol] + ATP [cytosol] + Hyocholic acid; gamma-Muricholate [cytosol] → H+ [cytosol] + ADP [cytosol] + Orthophosphate [cytosol] + Hyocholic acid; gamma-Muricholate [extracellular space]. hyocholic acid ABC bile acid transporter, encoded by ABCC3 or ABCB11 or ABCC3 or ABCC3 or ABCC2. PMID 25210150, 26579438. The bile salt export pump (BSEP; ABCB11) is the major transporter on the canalicular membrane of the hepatocytes.  Bile acids in the ileocyte are exported across the apical membrane by MRP2 and across the basolateral membrane by MRP3. Colonocytes also have the MRP3 transporter. Note that affinity of MRP3 for unglucuronidated BAs is low. AH
- 2 Sodium [extracellular space] + Hyocholic acid; gamma-Muricholate [extracellular space] → 2 Sodium [cytosol] + Hyocholic acid; gamma-Muricholate [cytosol]. hyocholic acid transport via sodium cotransport, encoded by (SLC10A1) or (SLC10A2). PMID 25210150, 26579438. The Na+-taurocholic acid co-transporting polypeptide (NTCP; SLC10A1) is one of the main transporters on the sinusoidal membrane of the hepatocytes. The apical sodium dependent bile acid transporter (ASBT; SLC10A2) is the major transporter on the brush border membrane of  the ileal enterocyte. AH
- Hyocholic acid; gamma-Muricholate [cytosol] ⇌ Hyocholic acid; gamma-Muricholate [endoplasmic reticulum]. Bile salt transport (hyocholic acid), no gene assigned. PMID 15975683. Based on r0970 on VMH, which transports similar compound. AH
- Bicarbonate [cytosol] + Taurolithocholate [extracellular space] + Glutathionyl-Leuc4 [cytosol] → Bicarbonate [extracellular space] + Taurolithocholate [cytosol] + Glutathionyl-Leuc4 [extracellular space]. Resistance-Nodulation-Cell Division (Rnd) Tcdb:2.A.60.1.14, encoded by SLCO1A2. PMID 11076394, 11076396, 14579113.
- Bicarbonate [cytosol] + Taurolithocholate [extracellular space] + 1-(S-Glutathionyl)-2,4-Dinitrobenzene [cytosol] → Bicarbonate [extracellular space] + Taurolithocholate [cytosol] + 1-(S-Glutathionyl)-2,4-Dinitrobenzene [extracellular space]. Resistance-Nodulation-Cell Division (Rnd) Tcdb:2.A.60.1.14, encoded by SLCO1A2. PMID 11076394, 11076396, 14579113.
- Bicarbonate [cytosol] + Taurolithocholate [extracellular space] + S-Glutathionyl-Ethacrynic-Acid [cytosol] → Bicarbonate [extracellular space] + Taurolithocholate [cytosol] + S-Glutathionyl-Ethacrynic-Acid [extracellular space]. Resistance-Nodulation-Cell Division (Rnd) Tcdb:2.A.60.1.14, encoded by SLCO1A2. PMID 11076394, 11076396, 14579113.
- Bicarbonate [cytosol] + Glycolithocholate [extracellular space] + Glutathionyl-Leuc4 [cytosol] → Bicarbonate [extracellular space] + Glycolithocholate [cytosol] + Glutathionyl-Leuc4 [extracellular space]. Resistance-Nodulation-Cell Division (Rnd) Tcdb:2.A.60.1.14, encoded by SLCO1A2. PMID 11076394, 11076396, 14579113.
- Bicarbonate [cytosol] + Glycolithocholate [extracellular space] + 1-(S-Glutathionyl)-2,4-Dinitrobenzene [cytosol] → Bicarbonate [extracellular space] + Glycolithocholate [cytosol] + 1-(S-Glutathionyl)-2,4-Dinitrobenzene [extracellular space]. Resistance-Nodulation-Cell Division (Rnd) Tcdb:2.A.60.1.14, encoded by SLCO1A2. PMID 11076394, 11076396, 14579113.
- Bicarbonate [cytosol] + Glycolithocholate [extracellular space] + S-Glutathionyl-Ethacrynic-Acid [cytosol] → Bicarbonate [extracellular space] + Glycolithocholate [cytosol] + S-Glutathionyl-Ethacrynic-Acid [extracellular space]. Resistance-Nodulation-Cell Division (Rnd) Tcdb:2.A.60.1.14, encoded by SLCO1A2. PMID 11076394, 11076396, 14579113.
- Bicarbonate [cytosol] + 1-(S-Glutathionyl)-2,4-Dinitrobenzene [cytosol] + Ursodeoxycholate [extracellular space] → Bicarbonate [extracellular space] + 1-(S-Glutathionyl)-2,4-Dinitrobenzene [extracellular space] + Ursodeoxycholate [cytosol]. Resistance-Nodulation-Cell Division (Rnd) Tcdb:2.A.60.1.14, encoded by SLCO1A2. PMID 11076394, 11076396, 14579113.
- Bicarbonate [cytosol] + S-Glutathionyl-Ethacrynic-Acid [cytosol] + Ursodeoxycholate [extracellular space] → Bicarbonate [extracellular space] + S-Glutathionyl-Ethacrynic-Acid [extracellular space] + Ursodeoxycholate [cytosol]. Resistance-Nodulation-Cell Division (Rnd) Tcdb:2.A.60.1.14, encoded by SLCO1A2. PMID 11076394, 11076396, 14579113.
- Bicarbonate [cytosol] + Tauroursodeoxycholate [extracellular space] + Glutathionyl-Leuc4 [cytosol] → Bicarbonate [extracellular space] + Tauroursodeoxycholate [cytosol] + Glutathionyl-Leuc4 [extracellular space]. Resistance-Nodulation-Cell Division (Rnd) Tcdb:2.A.60.1.14, encoded by SLCO1A2. PMID 11076394, 11076396, 14579113.
- Bicarbonate [cytosol] + Tauroursodeoxycholate [extracellular space] + 1-(S-Glutathionyl)-2,4-Dinitrobenzene [cytosol] → Bicarbonate [extracellular space] + Tauroursodeoxycholate [cytosol] + 1-(S-Glutathionyl)-2,4-Dinitrobenzene [extracellular space]. Resistance-Nodulation-Cell Division (Rnd) Tcdb:2.A.60.1.14, encoded by SLCO1A2. PMID 11076394, 11076396, 14579113.
- Bicarbonate [cytosol] + Tauroursodeoxycholate [extracellular space] + S-Glutathionyl-Ethacrynic-Acid [cytosol] → Bicarbonate [extracellular space] + Tauroursodeoxycholate [cytosol] + S-Glutathionyl-Ethacrynic-Acid [extracellular space]. Resistance-Nodulation-Cell Division (Rnd) Tcdb:2.A.60.1.14, encoded by SLCO1A2. PMID 11076394, 11076396, 14579113.
- Bicarbonate [cytosol] + Glycoursodeoxycholate [extracellular space] + Glutathionyl-Leuc4 [cytosol] → Bicarbonate [extracellular space] + Glycoursodeoxycholate [cytosol] + Glutathionyl-Leuc4 [extracellular space]. Resistance-Nodulation-Cell Division (Rnd) Tcdb:2.A.60.1.14, encoded by SLCO1A2. PMID 11076394, 11076396, 14579113.
- Bicarbonate [cytosol] + Glycoursodeoxycholate [extracellular space] + 1-(S-Glutathionyl)-2,4-Dinitrobenzene [cytosol] → Bicarbonate [extracellular space] + Glycoursodeoxycholate [cytosol] + 1-(S-Glutathionyl)-2,4-Dinitrobenzene [extracellular space]. Resistance-Nodulation-Cell Division (Rnd) Tcdb:2.A.60.1.14, encoded by SLCO1A2. PMID 11076394, 11076396, 14579113.
- Bicarbonate [cytosol] + Glycoursodeoxycholate [extracellular space] + S-Glutathionyl-Ethacrynic-Acid [cytosol] → Bicarbonate [extracellular space] + Glycoursodeoxycholate [cytosol] + S-Glutathionyl-Ethacrynic-Acid [extracellular space]. Resistance-Nodulation-Cell Division (Rnd) Tcdb:2.A.60.1.14, encoded by SLCO1A2. PMID 11076394, 11076396, 14579113.
- Bicarbonate [cytosol] + Glutathionyl-Leuc4 [cytosol] + Sulfoglycolithocholate [extracellular space] → Bicarbonate [extracellular space] + Glutathionyl-Leuc4 [extracellular space] + Sulfoglycolithocholate [cytosol]. Resistance-Nodulation-Cell Division (Rnd) Tcdb:2.A.60.1.14, encoded by SLCO1A2. PMID 11076394, 11076396, 14579113.
- Bicarbonate [cytosol] + 1-(S-Glutathionyl)-2,4-Dinitrobenzene [cytosol] + Sulfoglycolithocholate [extracellular space] → Bicarbonate [extracellular space] + 1-(S-Glutathionyl)-2,4-Dinitrobenzene [extracellular space] + Sulfoglycolithocholate [cytosol]. Resistance-Nodulation-Cell Division (Rnd) Tcdb:2.A.60.1.14, encoded by SLCO1A2. PMID 11076394, 11076396, 14579113.
- Bicarbonate [cytosol] + S-Glutathionyl-Ethacrynic-Acid [cytosol] + Sulfoglycolithocholate [extracellular space] → Bicarbonate [extracellular space] + S-Glutathionyl-Ethacrynic-Acid [extracellular space] + Sulfoglycolithocholate [cytosol]. Resistance-Nodulation-Cell Division (Rnd) Tcdb:2.A.60.1.14, encoded by SLCO1A2. PMID 11076394, 11076396, 14579113.
- Bicarbonate [cytosol] + Glutathionyl-Leuc4 [cytosol] + Sulfotaurolithocholate [extracellular space] → Bicarbonate [extracellular space] + Glutathionyl-Leuc4 [extracellular space] + Sulfotaurolithocholate [cytosol]. Resistance-Nodulation-Cell Division (Rnd) Tcdb:2.A.60.1.14, encoded by SLCO1A2. PMID 11076394, 11076396, 14579113.
- Bicarbonate [cytosol] + 1-(S-Glutathionyl)-2,4-Dinitrobenzene [cytosol] + Sulfotaurolithocholate [extracellular space] → Bicarbonate [extracellular space] + 1-(S-Glutathionyl)-2,4-Dinitrobenzene [extracellular space] + Sulfotaurolithocholate [cytosol]. Resistance-Nodulation-Cell Division (Rnd) Tcdb:2.A.60.1.14, encoded by SLCO1A2. PMID 11076394, 11076396, 14579113.
- Bicarbonate [cytosol] + S-Glutathionyl-Ethacrynic-Acid [cytosol] + Sulfotaurolithocholate [extracellular space] → Bicarbonate [extracellular space] + S-Glutathionyl-Ethacrynic-Acid [extracellular space] + Sulfotaurolithocholate [cytosol]. Resistance-Nodulation-Cell Division (Rnd) Tcdb:2.A.60.1.14, encoded by SLCO1A2. PMID 11076394, 11076396, 14579113.
- Bicarbonate [cytosol] + Sulfochenodeoxycholate [extracellular space] + Glutathionyl-Leuc4 [cytosol] → Bicarbonate [extracellular space] + Sulfochenodeoxycholate [cytosol] + Glutathionyl-Leuc4 [extracellular space]. Resistance-Nodulation-Cell Division (Rnd) Tcdb:2.A.60.1.14, encoded by SLCO1A2. PMID 11076394, 11076396, 14579113.
- Bicarbonate [cytosol] + Sulfochenodeoxycholate [extracellular space] + 1-(S-Glutathionyl)-2,4-Dinitrobenzene [cytosol] → Bicarbonate [extracellular space] + Sulfochenodeoxycholate [cytosol] + 1-(S-Glutathionyl)-2,4-Dinitrobenzene [extracellular space]. Resistance-Nodulation-Cell Division (Rnd) Tcdb:2.A.60.1.14, encoded by SLCO1A2. PMID 11076394, 11076396, 14579113.
- Bicarbonate [cytosol] + Sulfochenodeoxycholate [extracellular space] + S-Glutathionyl-Ethacrynic-Acid [cytosol] → Bicarbonate [extracellular space] + Sulfochenodeoxycholate [cytosol] + S-Glutathionyl-Ethacrynic-Acid [extracellular space]. Resistance-Nodulation-Cell Division (Rnd) Tcdb:2.A.60.1.14, encoded by SLCO1A2. PMID 11076394, 11076396, 14579113.
- Bicarbonate [cytosol] + Bilirubin [extracellular space] + Glutathionyl-Leuc4 [cytosol] → Bicarbonate [extracellular space] + Bilirubin [cytosol] + Glutathionyl-Leuc4 [extracellular space]. Resistance-Nodulation-Cell Division (Rnd) Tcdb:2.A.60.1.14, encoded by SLCO1A2. PMID 11076396, 14579113.
- Bicarbonate [cytosol] + Bilirubin [extracellular space] + 1-(S-Glutathionyl)-2,4-Dinitrobenzene [cytosol] → Bicarbonate [extracellular space] + Bilirubin [cytosol] + 1-(S-Glutathionyl)-2,4-Dinitrobenzene [extracellular space]. Resistance-Nodulation-Cell Division (Rnd) Tcdb:2.A.60.1.14, encoded by SLCO1A2. PMID 11076396, 14579113.
- Bicarbonate [cytosol] + Bilirubin [extracellular space] + S-Glutathionyl-Ethacrynic-Acid [cytosol] → Bicarbonate [extracellular space] + Bilirubin [cytosol] + S-Glutathionyl-Ethacrynic-Acid [extracellular space]. Resistance-Nodulation-Cell Division (Rnd) Tcdb:2.A.60.1.14, encoded by SLCO1A2. PMID 11076396, 14579113.
- Bicarbonate [cytosol] + L-Thyroxine [extracellular space] + Glutathionyl-Leuc4 [cytosol] → Bicarbonate [extracellular space] + L-Thyroxine [cytosol] + Glutathionyl-Leuc4 [extracellular space]. Resistance-Nodulation-Cell Division (Rnd) Tcdb:2.A.60.1.14, encoded by SLCO1A2. PMID 11076396, 14579113.
- L-Thyroxine [extracellular space] ⇌ L-Thyroxine [cytosol]. T4 Transport via Facilitated Diffusion, encoded by SLC16A2. PMID 12871948, 7981683.
- Bicarbonate [cytosol] + L-Thyroxine [extracellular space] + 1-(S-Glutathionyl)-2,4-Dinitrobenzene [cytosol] → Bicarbonate [extracellular space] + L-Thyroxine [cytosol] + 1-(S-Glutathionyl)-2,4-Dinitrobenzene [extracellular space]. Resistance-Nodulation-Cell Division (Rnd) Tcdb:2.A.60.1.14, encoded by SLCO1A2. PMID 11076396, 14579113.
- Bicarbonate [cytosol] + L-Thyroxine [extracellular space] + S-Glutathionyl-Ethacrynic-Acid [cytosol] → Bicarbonate [extracellular space] + L-Thyroxine [cytosol] + S-Glutathionyl-Ethacrynic-Acid [extracellular space]. Resistance-Nodulation-Cell Division (Rnd) Tcdb:2.A.60.1.14, encoded by SLCO1A2. PMID 11076396, 14579113.
- Bicarbonate [cytosol] + 3,3,5-Triiodo-L-Thyronine [extracellular space] + Glutathionyl-Leuc4 [cytosol] → Bicarbonate [extracellular space] + 3,3,5-Triiodo-L-Thyronine [cytosol] + Glutathionyl-Leuc4 [extracellular space]. Resistance-Nodulation-Cell Division (Rnd) Tcdb:2.A.60.1.14, encoded by SLCO1A2. PMID 11076396, 14579113.
- 3,3,5-Triiodo-L-Thyronine [extracellular space] ⇌ 3,3,5-Triiodo-L-Thyronine [cytosol]. T3 Transport via Facilitated Diffusion, encoded by SLC16A2. PMID 12871948, 7981683.
- Bicarbonate [cytosol] + 3,3,5-Triiodo-L-Thyronine [extracellular space] + 1-(S-Glutathionyl)-2,4-Dinitrobenzene [cytosol] → Bicarbonate [extracellular space] + 3,3,5-Triiodo-L-Thyronine [cytosol] + 1-(S-Glutathionyl)-2,4-Dinitrobenzene [extracellular space]. Resistance-Nodulation-Cell Division (Rnd) Tcdb:2.A.60.1.14, encoded by SLCO1A2. PMID 11076396, 14579113.
- Bicarbonate [cytosol] + 3,3,5-Triiodo-L-Thyronine [extracellular space] + S-Glutathionyl-Ethacrynic-Acid [cytosol] → Bicarbonate [extracellular space] + 3,3,5-Triiodo-L-Thyronine [cytosol] + S-Glutathionyl-Ethacrynic-Acid [extracellular space]. Resistance-Nodulation-Cell Division (Rnd) Tcdb:2.A.60.1.14, encoded by SLCO1A2. PMID 11076396, 14579113.
- Bicarbonate [cytosol] + Glutathionyl-Leuc4 [cytosol] + 3,3',5'-Triiodothyronine [extracellular space] → Bicarbonate [extracellular space] + Glutathionyl-Leuc4 [extracellular space] + 3,3',5'-Triiodothyronine [cytosol]. Resistance-Nodulation-Cell Division (Rnd) Tcdb:2.A.60.1.14, encoded by SLCO1A2. PMID 11076396, 14579113.
- Bicarbonate [cytosol] + 1-(S-Glutathionyl)-2,4-Dinitrobenzene [cytosol] + 3,3',5'-Triiodothyronine [extracellular space] → Bicarbonate [extracellular space] + 1-(S-Glutathionyl)-2,4-Dinitrobenzene [extracellular space] + 3,3',5'-Triiodothyronine [cytosol]. Resistance-Nodulation-Cell Division (Rnd) Tcdb:2.A.60.1.14, encoded by SLCO1A2. PMID 11076396, 14579113.
- Bicarbonate [cytosol] + S-Glutathionyl-Ethacrynic-Acid [cytosol] + 3,3',5'-Triiodothyronine [extracellular space] → Bicarbonate [extracellular space] + S-Glutathionyl-Ethacrynic-Acid [extracellular space] + 3,3',5'-Triiodothyronine [cytosol]. Resistance-Nodulation-Cell Division (Rnd) Tcdb:2.A.60.1.14, encoded by SLCO1A2. PMID 11076396, 14579113.
- Bicarbonate [cytosol] + Prostaglandin E2 [extracellular space] + Glutathionyl-Leuc4 [cytosol] → Bicarbonate [extracellular space] + Prostaglandin E2 [cytosol] + Glutathionyl-Leuc4 [extracellular space]. Resistance-Nodulation-Cell Division (Rnd) Tcdb:2.A.60.1.14, encoded by SLCO1A2. PMID 11076396, 14579113.
- Prostaglandin E2 [extracellular space] ⇌ Prostaglandin E2 [cytosol]. Prostaglandin Uniport, encoded by SLC22A2 or SLC22A2 or SLC22A1. PMID 12827517, 12883891, 9187257. electrogenic, Na indepdendent & rev NJ
- H2O [cytosol] + ATP [cytosol] + Prostaglandin E2 [cytosol] → H+ [cytosol] + ADP [cytosol] + Orthophosphate [cytosol] + Prostaglandin E2 [extracellular space]. Prostaglandine E2 Transport (ATP-Dependent), encoded by ABCC4. PMID 11447229, 12637526, 12835412.
- Bicarbonate [cytosol] + Prostaglandin E2 [extracellular space] + 1-(S-Glutathionyl)-2,4-Dinitrobenzene [cytosol] → Bicarbonate [extracellular space] + Prostaglandin E2 [cytosol] + 1-(S-Glutathionyl)-2,4-Dinitrobenzene [extracellular space]. Resistance-Nodulation-Cell Division (Rnd) Tcdb:2.A.60.1.14, encoded by SLCO1A2. PMID 11076396, 14579113.
- Bicarbonate [cytosol] + Prostaglandin E2 [extracellular space] + S-Glutathionyl-Ethacrynic-Acid [cytosol] → Bicarbonate [extracellular space] + Prostaglandin E2 [cytosol] + S-Glutathionyl-Ethacrynic-Acid [extracellular space]. Resistance-Nodulation-Cell Division (Rnd) Tcdb:2.A.60.1.14, encoded by SLCO1A2. PMID 11076396, 14579113.
- Bicarbonate [cytosol] + Arachidonate [extracellular space] + S-Glutathionyl-Ethacrynic-Acid [cytosol] → Bicarbonate [extracellular space] + Arachidonate [cytosol] + S-Glutathionyl-Ethacrynic-Acid [extracellular space]. Resistance-Nodulation-Cell Division (Rnd) Tcdb:2.A.60.1.5, encoded by SLCO1B1. PMID 11076396, 14579113.
- Bicarbonate [cytosol] + Leukotriene C4 [extracellular space] + Glutathionyl-Leuc4 [cytosol] → Bicarbonate [extracellular space] + Leukotriene C4 [cytosol] + Glutathionyl-Leuc4 [extracellular space]. Resistance-Nodulation-Cell Division (Rnd) Tcdb:2.A.60.1.5, encoded by SLCO1B1. PMID 11076396, 14579113.
- Leukotriene C4 [extracellular space] ⇌ Leukotriene C4 [cytosol]. Organic Anion Transporter 5 Utilized Transport, encoded by SLC22A10. PMID 11023036, 12739169, 12856180, 12883891, 1554704, 18021224, 4553030, 793184, 8725559, 8781017.
- Bicarbonate [cytosol] + Leukotriene C4 [extracellular space] + 1-(S-Glutathionyl)-2,4-Dinitrobenzene [cytosol] → Bicarbonate [extracellular space] + Leukotriene C4 [cytosol] + 1-(S-Glutathionyl)-2,4-Dinitrobenzene [extracellular space]. Resistance-Nodulation-Cell Division (Rnd) Tcdb:2.A.60.1.5, encoded by SLCO1B1. PMID 11076396, 14579113.
- Bicarbonate [cytosol] + Leukotriene C4 [extracellular space] + S-Glutathionyl-Ethacrynic-Acid [cytosol] → Bicarbonate [extracellular space] + Leukotriene C4 [cytosol] + S-Glutathionyl-Ethacrynic-Acid [extracellular space]. Resistance-Nodulation-Cell Division (Rnd) Tcdb:2.A.60.1.5, encoded by SLCO1B1. PMID 11076396, 14579113.
- Bicarbonate [cytosol] + Estrone 3-Sulfate [extracellular space] + 1-(S-Glutathionyl)-2,4-Dinitrobenzene [cytosol] → Bicarbonate [extracellular space] + Estrone 3-Sulfate [cytosol] + 1-(S-Glutathionyl)-2,4-Dinitrobenzene [extracellular space]. Resistance-Nodulation-Cell Division (Rnd) Tcdb:2.A.60.1.5, encoded by SLCO1B1. PMID 11076396, 14579113.
- Bicarbonate [cytosol] + Estrone 3-Sulfate [extracellular space] + S-Glutathionyl-Ethacrynic-Acid [cytosol] → Bicarbonate [extracellular space] + Estrone 3-Sulfate [cytosol] + S-Glutathionyl-Ethacrynic-Acid [extracellular space]. Resistance-Nodulation-Cell Division (Rnd) Tcdb:2.A.60.1.5, encoded by SLCO1B1. PMID 11076396, 14579113.
- Bicarbonate [cytosol] + 3Beta-Hydroxyandrost-5-En-17-One 3-Sulfate [extracellular space] + 1-(S-Glutathionyl)-2,4-Dinitrobenzene [cytosol] → Bicarbonate [extracellular space] + 3Beta-Hydroxyandrost-5-En-17-One 3-Sulfate [cytosol] + 1-(S-Glutathionyl)-2,4-Dinitrobenzene [extracellular space]. Resistance-Nodulation-Cell Division (Rnd) Tcdb:2.A.60.1.5, encoded by SLCO1B1. PMID 11076396, 14579113.
- Bicarbonate [cytosol] + 3Beta-Hydroxyandrost-5-En-17-One 3-Sulfate [extracellular space] + S-Glutathionyl-Ethacrynic-Acid [cytosol] → Bicarbonate [extracellular space] + 3Beta-Hydroxyandrost-5-En-17-One 3-Sulfate [cytosol] + S-Glutathionyl-Ethacrynic-Acid [extracellular space]. Resistance-Nodulation-Cell Division (Rnd) Tcdb:2.A.60.1.5, encoded by SLCO1B1. PMID 11076396, 14579113.
- Bicarbonate [cytosol] + Bis(Beta-Glucosyluronate)Bilirubin [extracellular space] + Glutathionyl-Leuc4 [cytosol] → Bicarbonate [extracellular space] + Bis(Beta-Glucosyluronate)Bilirubin [cytosol] + Glutathionyl-Leuc4 [extracellular space]. Resistance-Nodulation-Cell Division (Rnd) Tcdb:2.A.60.1.5, encoded by SLCO1B1. PMID 11076396, 14579113.
- Bicarbonate [cytosol] + Bis(Beta-Glucosyluronate)Bilirubin [extracellular space] + 1-(S-Glutathionyl)-2,4-Dinitrobenzene [cytosol] → Bicarbonate [extracellular space] + Bis(Beta-Glucosyluronate)Bilirubin [cytosol] + 1-(S-Glutathionyl)-2,4-Dinitrobenzene [extracellular space]. Resistance-Nodulation-Cell Division (Rnd) Tcdb:2.A.60.1.5, encoded by SLCO1B1. PMID 11076396, 14579113.
- Bicarbonate [cytosol] + Bis(Beta-Glucosyluronate)Bilirubin [extracellular space] + S-Glutathionyl-Ethacrynic-Acid [cytosol] → Bicarbonate [extracellular space] + Bis(Beta-Glucosyluronate)Bilirubin [cytosol] + S-Glutathionyl-Ethacrynic-Acid [extracellular space]. Resistance-Nodulation-Cell Division (Rnd) Tcdb:2.A.60.1.5, encoded by SLCO1B1. PMID 11076396, 14579113.
- Taurochenodeoxycholate [extracellular space] ⇌ Taurochenodeoxycholate [cytosol]. Bile Acid Intracellular Transport, no gene assigned. unknown mechanism, however bile acids need to be secreted out of the cell NJ
- H2O [cytosol] + ATP [cytosol] + Taurochenodeoxycholate [cytosol] → H+ [cytosol] + ADP [cytosol] + Orthophosphate [cytosol] + Taurochenodeoxycholate [extracellular space]. ATP-Binding Cassette (ABC) Tcdb:3.A.1.201.2, encoded by ABCB11. PMID 15297262, 17416343.
- 2 Sodium [extracellular space] + Taurochenodeoxycholate [extracellular space] → 2 Sodium [cytosol] + Taurochenodeoxycholate [cytosol]. Glycoside-Pentoside-Hexuronide (Gph):Cation Symporter Tcdb:2.A.28.1.1, encoded by SLC10A1. PMID 11076396, 11819755, 17404808, 6384004.
- Sulfate [cytosol] + 5-Hydroxyindoleacetate [extracellular space] ⇌ 5-Hydroxyindoleacetate [cytosol] + Sulfate [extracellular space]. Transport of 5-Hydroxyindoleacetate, encoded by SLC4A1.
- Sulfate [cytosol] + Quinolinic Acid [extracellular space] ⇌ Quinolinic Acid [cytosol] + Sulfate [extracellular space]. Transport of Quinolinic Acid, encoded by SLC22A6.
- Sulfate [extracellular space] + Methylmalonate [cytosol] ⇌ Sulfate [cytosol] + Methylmalonate [extracellular space]. Transport of Methylmalonate, Antiport with Sulphate, no gene assigned. PMID 18213522. In agreement with these observations, brain mitochondrial swelling experiments indicate that MMA is an important inhibitor of succinate transport by the dicarboxylate carrier.
- Methylmalonate [cytosol] + Sulfite [extracellular space] ⇌ Sulfite [cytosol] + Methylmalonate [extracellular space]. Transport of Methylmalonate, Antiport with Sulphite, no gene assigned. PMID 18213522. In agreement with these observations, brain mitochondrial swelling experiments indicate that MMA is an important inhibitor of succinate transport by the dicarboxylate carrier.
- Thiosulfate [extracellular space] + Methylmalonate [cytosol] ⇌ Thiosulfate [cytosol] + Methylmalonate [extracellular space]. Transport of Methylmalonate, Antiport with Thio-Sulphate, no gene assigned. PMID 18213522. In agreement with these observations, brain mitochondrial swelling experiments indicate that MMA is an important inhibitor of succinate transport by the dicarboxylate carrier.
- Orthophosphate [extracellular space] + Methylmalonate [cytosol] ⇌ Orthophosphate [cytosol] + Methylmalonate [extracellular space]. Transport of Methylmalonate, Antiport with Phsophate, no gene assigned. PMID 18213522. In agreement with these observations, brain mitochondrial swelling experiments indicate that MMA is an important inhibitor of succinate transport by the dicarboxylate carrier.
- 3 Sodium [extracellular space] + Thiosulfate [extracellular space] ⇌ 3 Sodium [cytosol] + Thiosulfate [cytosol]. Thiosulfate Transport via Sodium Symport, encoded by SLC13A1. PMID 10811962, 11161786.
- Sodium [cytosol] + Sulfite [cytosol] ⇌ Sodium [extracellular space] + Sulfite [extracellular space]. HMR 3951, no gene assigned.
- 3 Sodium [extracellular space] + Sulfate [extracellular space] → 3 Sodium [cytosol] + Sulfate [cytosol]. HMR_7700, encoded by SLC13A1.
- 2 H+ [extracellular space] + Sulfate [extracellular space] → 2 H+ [cytosol] + Sulfate [cytosol]. HMR_9590, encoded by SLC26A1 or SLC26A2.
- 2 Sodium [extracellular space] + Ursodeoxycholate [extracellular space] → 2 Sodium [cytosol] + Ursodeoxycholate [cytosol]. Ursodeoxycholic acid transport via sodium cotransport, encoded by (SLC10A1) or (SLC10A2). PMID 25210150, 26579438. The Na+-taurocholic acid co-transporting polypeptide (NTCP; SLC10A1) is one of the main transporters on the sinusoidal membrane of the hepatocytes. The apical sodium dependent bile acid transporter (ASBT; SLC10A2) is the major transporter on the brush border membrane of  the ileal enterocyte. AH
- Prostaglandin I2 [extracellular space] ⇌ Prostaglandin I2 [cytosol]. Organic Anion Transporter 5 Utilized Transport, encoded by SLC22A10. PMID 11023036, 12739169, 12856180, 12883891, 1554704, 18021224, 4553030, 793184, 8725559, 8781017.
- Prostaglandin I2 ⇌ 15-Keto-Prostaglandin F2A in the cytosol. Formation of Prostaglandin I2, no gene assigned. PMID 21962087. smiley solution for gap filling. Removed water from reactant side for mass balance.
- (S)-Lactate [extracellular space] + 15-Keto-Prostaglandin F2A [cytosol] ⇌ (S)-Lactate [cytosol] + 15-Keto-Prostaglandin F2A [extracellular space]. Transport of 15-Keto-Prostaglandin F2A, Lactate Antiport, no gene assigned. PMID 11997326.
- (S)-Lactate [cytosol] + Pyruvate [extracellular space] ⇌ Pyruvate [cytosol] + (S)-Lactate [extracellular space]. Major Facilitator (Mfs) Tcdb:2.A.1.13.1, encoded by SLC16A1. PMID 12739169.
- 2-Oxoglutarate [extracellular space] + (S)-Lactate [cytosol] ⇌ 2-Oxoglutarate [cytosol] + (S)-Lactate [extracellular space]. Major Facilitator (Mfs) Tcdb:2.A.1.13.1, encoded by SLC16A1. PMID 12739169.
- 2-Oxoglutarate [extracellular space] + Butyrate [cytosol] ⇌ 2-Oxoglutarate [cytosol] + Butyrate [extracellular space]. Major Facilitator (Mfs) Tcdb:2.A.1.13.1, encoded by SLC16A1. PMID 12739169.
- 2-Oxoglutarate [extracellular space] + All-Trans-Retinoate [cytosol] ⇌ 2-Oxoglutarate [cytosol] + All-Trans-Retinoate [extracellular space]. Major Facilitator (Mfs) Tcdb:2.A.1.13.1, encoded by SLC16A1. PMID 12739169.
- 2-Oxoglutarate [cytosol] + Kynurenic Acid [extracellular space] ⇌ 2-Oxoglutarate [extracellular space] + Kynurenic Acid [cytosol]. Transport of Kynurenic Acid, encoded by SLC22A6 or SLC22A8.
- 2-Oxoadipate [cytosol] + 2-Oxoglutarate [extracellular space] ⇌ 2-Oxoglutarate [cytosol] + 2-Oxoadipate [extracellular space]. Transport of 2-Oxoadipate by Alpha-Ketoglutarate Antiport, no gene assigned. similar transport mechanism for mitochondrial transport of 2-oxoadipate, EntrezGene ID: 89874
- Homovanillate [cytosol] + 2-Oxoglutarate [extracellular space] ⇌ 2-Oxoglutarate [cytosol] + Homovanillate [extracellular space]. Transport of Homovanillate by Oat3, encoded by SLC22A8. PMID 11967025, 12679720, 21865262.
- 2-Oxoglutarate [extracellular space] + 3-Hydroxy-Glutarate [cytosol] ⇌ 2-Oxoglutarate [cytosol] + 3-Hydroxy-Glutarate [extracellular space]. Transport of 3-Hydroxy-Glutarate, Extracellular, Antiport, encoded by SLC22A8. Last but not least, to increase the efflux of Glutaric acid (GA) and 3-hydroxyglutaric acids (3-OH-GA) from the CNS compartment trans-stimulation of specific transporters, such as OAT3 (Ohtsuki et al. 2002
- 2-Oxoglutarate [extracellular space] + 2-Hydroxy-Glutarate [cytosol] ⇌ 2-Oxoglutarate [cytosol] + 2-Hydroxy-Glutarate [extracellular space]. Transport of 2-Hydroxy-Glutarate, Extracellular, Antiport, encoded by SLC22A8. Last but not least, to increase the efflux of Glutaric acid (GA) and 3-hydroxyglutaric acids (3-OH-GA) from the CNS compartment trans-stimulation of specific transporters, such as OAT3 (Ohtsuki et al. 2002
- 2-Oxoglutarate [extracellular space] + Glutarate [cytosol] ⇌ 2-Oxoglutarate [cytosol] + Glutarate [extracellular space]. Transport of Glutarate, Extracellular, Antiport, encoded by SLC22A8. Last but not least, to increase the efflux of Glutaric acid (GA) and 3-hydroxyglutaric acids (3-OH-GA) from the CNS compartment trans-stimulation of specific transporters, such as OAT3 (Ohtsuki et al. 2002
- 2-Oxoglutarate [cytosol] + 5-Hydroxytryptophol [extracellular space] ⇌ 2-Oxoglutarate [extracellular space] + 5-Hydroxytryptophol [cytosol]. Transport by Oat1/Oat3 into Extracellular Space, encoded by SLC22A6 or SLC22A8. PMID 14737013. Neurotransmitter metabolites, namely, 5-methoxyindole-3-acetic acid (5-MI-3-AA), homovanillic acid (HVA), vanilmandelic acid (VMA), 3,4-dihydroxyphenylacetic acid (DOPAC), 5-hydroxyindole-3-acetic acid (5-HI-3-AA), N-acetyl-5-hydroxytryptamine (NA-5-HTT), melatonin, 5-methoxytryptamine (5-MTT), 3,4-dihidroxymandelic acid (DHMA), 5-hydroxytryptophol, and 5-methoxytryptophol (5-MTP), but not methanephrine (MN), normethanephrine (NMN), and 3-methyltyramine (3-MT), at 2 mM, inhibited para-aminohippuric acid uptake mediated by hOAT1. On the other hand, melatonin, 5-MI-3-AA, NA-5-HTT, 5-MTT, 5-MTP, 
- 2-Oxoglutarate [cytosol] + 3Beta-Hydroxyandrost-5-En-17-One 3-Sulfate [extracellular space] → 2-Oxoglutarate [extracellular space] + 3Beta-Hydroxyandrost-5-En-17-One 3-Sulfate [cytosol]. HMR 9623, encoded by SLC22A7 or SLC22A11.
- 2-Oxoglutarate [cytosol] + Estrone 3-Sulfate [extracellular space] → 2-Oxoglutarate [extracellular space] + Estrone 3-Sulfate [cytosol]. HMR 9624, encoded by SLC22A7 or SLC22A11.
- Kynurenic Acid [extracellular space] ⇌ Kynurenic Acid [cytosol]. Transport of Kynurenic Acid, no gene assigned.
- Formate [extracellular space] + All-Trans-Retinoate [cytosol] ⇌ Formate [cytosol] + All-Trans-Retinoate [extracellular space]. Major Facilitator (Mfs) Tcdb:2.A.1.13.1, encoded by SLC16A1. PMID 12739169.
- Formate [extracellular space] + (S)-Lactate [cytosol] ⇌ Formate [cytosol] + (S)-Lactate [extracellular space]. Major Facilitator (Mfs) Tcdb:2.A.1.13.1, encoded by SLC16A1. PMID 12739169.
- Butyrate [cytosol] + Formate [extracellular space] ⇌ Formate [cytosol] + Butyrate [extracellular space]. Major Facilitator (Mfs) Tcdb:2.A.1.13.1, encoded by SLC16A1. PMID 12739169.
- Butyrate [cytosol] + Pyruvate [extracellular space] ⇌ Pyruvate [cytosol] + Butyrate [extracellular space]. Major Facilitator (Mfs) Tcdb:2.A.1.13.1, encoded by SLC16A1. PMID 12739169.
- Butyrate [cytosol] + Propionate [extracellular space] ⇌ Propionate [cytosol] + Butyrate [extracellular space]. Major Facilitator (Mfs) Tcdb:2.A.1.13.1, encoded by SLC16A1. PMID 12739169.
- Butyrate [cytosol] + (S)-Lactate [extracellular space] ⇌ (S)-Lactate [cytosol] + Butyrate [extracellular space]. Major Facilitator (Mfs) Tcdb:2.A.1.13.1, encoded by SLC16A1. PMID 12739169.
- All-Trans-Retinoate [cytosol] + Butyrate [extracellular space] ⇌ Butyrate [cytosol] + All-Trans-Retinoate [extracellular space]. Major Facilitator (Mfs) Tcdb:2.A.1.13.1, encoded by SLC16A1. PMID 12739169.
- (R)-3-Hydroxybutyrate [cytosol] + Butyrate [extracellular space] ⇌ (R)-3-Hydroxybutyrate [extracellular space] + Butyrate [cytosol]. Major Facilitator (Mfs) Tcdb:2.A.1.13.1, encoded by SLC16A1. PMID 12739169.
- (R)-3-Hydroxybutyrate [cytosol] + Formate [extracellular space] ⇌ (R)-3-Hydroxybutyrate [extracellular space] + Formate [cytosol]. Major Facilitator (Mfs) Tcdb:2.A.1.13.1, encoded by SLC16A1. PMID 12739169.
- (R)-3-Hydroxybutyrate [cytosol] + Propionate [extracellular space] ⇌ Propionate [cytosol] + (R)-3-Hydroxybutyrate [extracellular space]. Major Facilitator (Mfs) Tcdb:2.A.1.13.1, encoded by SLC16A1. PMID 12739169.
- (R)-3-Hydroxybutyrate [cytosol] + (S)-Lactate [extracellular space] ⇌ (R)-3-Hydroxybutyrate [extracellular space] + (S)-Lactate [cytosol]. Major Facilitator (Mfs) Tcdb:2.A.1.13.1, encoded by SLC16A1. PMID 12739169.
- (R)-3-Hydroxybutyrate [cytosol] + All-Trans-Retinoate [extracellular space] ⇌ (R)-3-Hydroxybutyrate [extracellular space] + All-Trans-Retinoate [cytosol]. Major Facilitator (Mfs) Tcdb:2.A.1.13.1, encoded by SLC16A1. PMID 12739169.
- All-Trans-Retinoate [cytosol] + Propionate [extracellular space] ⇌ Propionate [cytosol] + All-Trans-Retinoate [extracellular space]. Major Facilitator (Mfs) Tcdb:2.A.1.13.1, encoded by SLC16A1. PMID 12739169.
- Propionate [cytosol] + Pyruvate [extracellular space] ⇌ Pyruvate [cytosol] + Propionate [extracellular space]. Major Facilitator (Mfs) Tcdb:2.A.1.13.1, encoded by SLC16A1. PMID 12739169.
- Propionate [extracellular space] → Propionate [cytosol]. Propionate Transport, Diffusion, no gene assigned. PMID 8135845.
- (S)-Lactate [cytosol] + Propionate [extracellular space] ⇌ Propionate [cytosol] + (S)-Lactate [extracellular space]. Major Facilitator (Mfs) Tcdb:2.A.1.13.1, encoded by SLC16A1. PMID 12739169.
- All-Trans-Retinoate [cytosol] + (S)-Lactate [extracellular space] ⇌ All-Trans-Retinoate [extracellular space] + (S)-Lactate [cytosol]. Major Facilitator (Mfs) Tcdb:2.A.1.13.1, encoded by SLC16A1. PMID 12739169.
- Sodium [extracellular space] + (S)-Lactate [extracellular space] ⇌ Sodium [cytosol] + (S)-Lactate [cytosol]. Lactate Transport by Smct1, encoded by SLC5A8. PMID 8476015, 9425115.
- (S)-Lactate [extracellular space] + Prostaglandin J2 [cytosol] ⇌ (S)-Lactate [cytosol] + Prostaglandin J2 [extracellular space]. Transport of Prostaglandin J2, Lactate Antiport, no gene assigned. PMID 11997326.
- Prostaglandin J2 [cytosol] ⇌ Prostaglandin J2 [extracellular space]. Transport of Prostaglandin J2, Diffusion, no gene assigned. no evidence for such reaction,diffusion is assumed.
- (S)-Lactate [extracellular space] + 6-Oxo-Prostaglandin F1Alpha [cytosol] ⇌ (S)-Lactate [cytosol] + 6-Oxo-Prostaglandin F1Alpha [extracellular space]. Transport of 6-Oxo-Prostaglandin F1Alpha, Lactate Antiport, no gene assigned. PMID 11997326.
- (S)-Lactate [extracellular space] + 15-Deoxy-Pgd2 [cytosol] ⇌ (S)-Lactate [cytosol] + 15-Deoxy-Pgd2 [extracellular space]. Transport of 15-Deoxy-Pgd2, Antiport with Lactate, no gene assigned. PMID 11997326.
- H+ [extracellular space] + (S)-Lactate [extracellular space] ⇌ H+ [cytosol] + (S)-Lactate [cytosol]. L-Lactate Reversible Transport via Proton Symport, encoded by SLC16A7 or SLC16A8 or SLC16A1 or SLC16A3 or BSG. PMID 10493836, 10510291, 11101640, 11827462, 12739169, 7835905, 8476015, 9425115, 9508842, 9649795, 9786900, 9824713.
- Urate [extracellular space] + (S)-Lactate [cytosol] → Urate [cytosol] + (S)-Lactate [extracellular space]. HMR 9622, encoded by SLC22A12.
- Urate [cytosol] → Urate [extracellular space]. Urate Export from Cytosol, no gene assigned.
- H2O [cytosol] + ATP [cytosol] + Urate [cytosol] → H+ [cytosol] + ADP [cytosol] + Orthophosphate [cytosol] + Urate [extracellular space]. ATP-Binding Cassette (ABC) Tcdb:3.A.1.208.7 (EC 2.3.1.86), encoded by ABCC4. PMID 16586096.
- Sodium [extracellular space] + Propionate [extracellular space] ⇌ Sodium [cytosol] + Propionate [cytosol]. Propionate Transport by Smct1, encoded by SLC5A8.
- Sodium [extracellular space] + Pyruvate [extracellular space] ⇌ Pyruvate [cytosol] + Sodium [cytosol]. Pyruvate Transport by Smct1, encoded by SLC5A8.
- H+ [extracellular space] + Pyruvate [extracellular space] ⇌ H+ [cytosol] + Pyruvate [cytosol]. Transport of Pyruvate Reversible via Proton Symport, encoded by SLC16A3 or SLC16A7 or SLC16A1. PMID 10510291, 11101640, 12739169, 7835905, 8476015, 9425115, 9508842, 9649795, 9786900, 9824713.
- 2 Chloride [extracellular space] + Formate [cytosol] → 2 Chloride [cytosol] + Formate [extracellular space]. HMR_8670, encoded by SLC26A6.
- 2 Sodium [extracellular space] + Chloride [extracellular space] + L-Cysteic Acid [extracellular space] ⇌ L-Cysteic Acid [cytosol] + 2 Sodium [cytosol] + Chloride [cytosol]. Transport of L-Cysteate, Taurine Transport System, no gene assigned. PMID 4716833.
- 3 Sodium [cytosol] + Chloride [cytosol] + 2-Methylbutyrylglycine [cytosol] ⇌ 3 Sodium [extracellular space] + Chloride [extracellular space] + 2-Methylbutyrylglycine [extracellular space]. 2-Methylbutyrylglycine Transport, Extracellular, encoded by SLC6A5. PMID 16899062, 2345678, 15817498, 12719981. N-arachidonyl-glycine is one of a series of N-arachidonyl-amino acids that are derived from arachidonic acid. N-arachidonyl-glycine is produced in a wide range of tissues with greatest abundance in the spinal cord. Here we report that N-arachidonyl-glycine is a reversible and non-competitive inhibitor of glycine transport by GLYT2a, but has little effect on glycine transport by GLYT1b or gamma-amino butyric acid transport by GAT1. It has previously been reported that the activity of GLYT2a is down-regulated by protein kinase C and therefore we investigated whether the actions of N-arachidonyl-
- Sodium [extracellular space] + Chloride [extracellular space] → Sodium [cytosol] + Chloride [cytosol]. Na+-Cl- Symport, encoded by SLC12A3. PMID 12739168, 8528245, 8670281, 8812482.
- 3 Sodium [cytosol] + Chloride [cytosol] + 3-Methylcrotonoylglycine [cytosol] ⇌ 3 Sodium [extracellular space] + Chloride [extracellular space] + 3-Methylcrotonoylglycine [extracellular space]. 3-Methyl-Crotonyl-Glycine Transport, Extracellular, encoded by SLC6A5. PMID 20649585, 12719981.
- Sodium [extracellular space] + Chloride [extracellular space] + Taurine [extracellular space] → Sodium [cytosol] + Chloride [cytosol] + Taurine [cytosol]. Neurotransmitter:Sodium Symporter (Nss) Tcdb:2.A.22.3.3, encoded by SLC6A6. PMID 12719981.
- 3 Sodium [cytosol] + Chloride [cytosol] + Isovalerylglycine [cytosol] ⇌ 3 Sodium [extracellular space] + Chloride [extracellular space] + Isovalerylglycine [extracellular space]. Isovalerylglycine Transport, Extracellular, encoded by SLC6A5. PMID 20649585, 12719981.
- 2 Sodium [extracellular space] + Chloride [extracellular space] + Trans-4-Hydroxy-L-Proline [extracellular space] → 2 Sodium [cytosol] + Chloride [cytosol] + Trans-4-Hydroxy-L-Proline [cytosol]. Transport of L-Oh-Proline by the Apical Imino Amino Acid Transporters in Kidney And Intestine, encoded by SLC6A20 and CLTRN. PMID 19657969, 15632147, 18195088, 18400692, 19184091, 16052352. IMINO transporter is suggested to be a candidate for iminoglycinuria (PMID: 16052352). Associted with collectrin in kidney.